Organism: Homo sapiens

Regulation collected from pathway and interaction resources:
1. CDK10 (Cyclin-dependent kinase 10) inhibits [this gene product] [HINT, HPRD, Lit-BM-17, PhosphoPoint, PhosphoSite, SIGNOR, iPTMnet; PMID 11313931, 18242510, 24218572, 26871468]
2. MAP3K1 (Mitogen-activated protein kinase kinase kinase 1) acts on [this gene product] [PhosphoPoint, PhosphoSite; PMID 11027273, 12095911, 12511603]
3. MAPK1 (Mitogen-activated protein kinase 1) acts on [this gene product] [iPTMnet, phosphoELM; PMID 11027273, 9710599]
4. MAPK3 (Mitogen-activated protein kinase 3) acts on [this gene product] [iPTMnet, phosphoELM; PMID 11027273, 9710599]
5. MAPK9 (Mitogen-activated protein kinase 9) acts on [this gene product] [iPTMnet, phosphoELM; PMID 11027273, 9710599]
6. CAMK2A (Calcium/calmodulin-dependent protein kinase type II subunit alpha) inhibits [this gene product] [PhosphoSite, SIGNOR, iPTMnet; PMID 19182667]
7. MAPK14 (Mitogen-activated protein kinase 14) activates [this gene product] [NetworKIN, Wang; PMID 17570479]
8. SRC (Proto-oncogene tyrosine-protein kinase Src) acts on [this gene product] [HPRD, PhosphoPoint; PMID 15788656]
9. Signalling regulators without a cited paper, each inhibits [this gene product]: HOXA7 [Wang]
10. Signalling regulators without a cited paper, each activates [this gene product]: HRAS [Wang]
11. MYC (Myc proto-oncogene protein) induces transcription of [this gene product] [ARACNe-GTEx, DoRothEA-A, ExTRI, HTRI, HTRIdb, JASPAR, RegNetwork, TRED, DoRothEA confidence A; PMID 12695333, 18586674]
12. SP1 (Transcription factor Sp1) induces transcription of [this gene product] [ExTRI, FANTOM4, NTNU.Curated, RegNetwork, TRED, DoRothEA confidence A; PMID 20045441, 12560478]
13. AR (Androgen receptor) regulates transcription of [this gene product] [HTRIdb; PMID 20610535]
14. ARX (Homeobox protein ARX) induces transcription of [this gene product] [NTNU.Curated; PMID 22355284]
15. ERF (ETS domain-containing transcription factor ERF) represses transcription of [this gene product] [ExTRI, FANTOM4, TRRUST, DoRothEA confidence A; PMID 7588608]
16. ETS1 (Protein C-ets-1) induces transcription of [this gene product] [ARACNe-GTEx, GEREDB, PAZAR, RegNetwork, TRED, DoRothEA confidence A; PMID 1501883]
17. ETV7 (Transcription factor ETV7) induces transcription of [this gene product] [TRRUST, DoRothEA confidence D; PMID 22615925]
18. FOXP3 (Forkhead box protein P3) regulates transcription of [this gene product] [HTRIdb; PMID 20554955]
19. JUN (Transcription factor Jun) induces transcription of [this gene product] [RegNetwork, TRED, TRRUST, DoRothEA confidence A; PMID 22354960]
20. KDM6A (Lysine-specific demethylase 6A) represses transcription of [this gene product] [SIGNOR; PMID 29736013]
21. PGR (Progesterone receptor) induces transcription of [this gene product] [HTRI, HTRIdb, DoRothEA confidence D; PMID 20034404]
22. SPI1 (Transcription factor PU.1) induces transcription of [this gene product] [ExTRI, NTNU.Curated; PMID 10523830]
23. hsa-miR-196b-5p targets the mRNA of [this gene product] [miRTarBase; PMID 22298639]
24. Small molecules without a cited paper, each acts on [this gene product]: 36314, 60750 [CancerDrugsDB]
25. Phosphorylation at Thr72 by MAP3K1 [KEA; PMID 11027273, 12095911, 12511603]; MAPK1 [KEA; PMID 11027273, 9710599]; MAPK3 [KEA; PMID 11027273, 9710599]; MAPK9 [KEA; PMID 11027273, 9710599]
26. Phosphorylation at Ser220 by CDK10 [PhosphoSite, SIGNOR; PMID 24218572]
27. Phosphorylation at Ser225 by CDK10 [PhosphoSite, SIGNOR; PMID 24218572]
28. Phosphorylation at Ser246 by CAMK2A [PhosphoSite, SIGNOR; PMID 19182667]
29. Phosphorylation at Ser310 by CAMK2A [PhosphoSite, SIGNOR; PMID 19182667]
30. Phosphorylation at Ser313 by CAMK2A [PhosphoSite, SIGNOR; PMID 19182667]
31. Binding partners, no direction known: CREBBP [HINT, HPRD; PMID 14722092, 15572696, 10358095]; EP300 [HINT, HPRD; PMID 10358095, 10942770]; ERG [HINT, HPRD, InnateDB, Lit-BM-17; PMID 9334186, 9681824]; [this gene product] [HINT, HPRD, NetPath; PMID 25670864, 9334186, 10815800]; FOS [Cui2007, Wang]; GATA3 [HPRD, SPIKE; PMID 10212281, 16189514]; JUN [Cui2007, HPRD, Lit-BM-17, Wang; PMID 9334186]; NR3C1 [HPRD, SPIKE; PMID 11279115, 16189514]; STAT5B [HPRD, NetPath, SPIKE; PMID 10815800]; TP53 [DIP, IntAct; PMID 26331536]; ZFYVE9 [HPRD, SPIKE; PMID 15231748, 16189514]; ZMYND11 [HINT, HPRD, Lit-BM-17, SPIKE; PMID 12894593, 28119415, 16189514]

Intercellular roles and location: intracellular
NetPath pathways: Inhibitor of differentiation (ID); Interleukin-2 (IL-2)

Target: ETS2
Identifier: P15036
Protein name: Protein C-ets-2